SEC16B: pathway-derived functional interactions
Reactome functional interaction network. Organism: Homo sapiens.

SEC16B is functionally linked, without direction, to [same complex, shared input] AREG, CD59, CNIH1, CNIH2, CNIH3, COL7A1, CTSC, CTSZ, F5, F8, FOLR1, GOSR2, GRIA1, LMAN1, MCFD2, SAR1B, SEC13, SEC22B, SEC23A, SEC23IP, SEC24A, SEC24B, SEC24C, SEC24D, SEC31A, SERPINA1, STX5, TFG, TGFA, TMED10, TMED2.
SEC16B is functionally linked, without direction, to [same complex] SEC16A.